Tnn (MGI:MGI:2665790)
Organism: Mus musculus
Type: Gene Ontology causal activity model

Annotated activities:
- Tnn has identical protein binding [PMID 14709716]
- Tnn has integrin binding [PMID 14709716]
- Tnn acts causally upstream of or within cell-matrix adhesion [PMID 14531729]
- Tnn acts causally upstream of or within axonogenesis [PMID 12812753]
Other statements:
- Tnn (located in cell surface) [PMID 12812753]
- Tnn (located in extracellular matrix) [PMID 14709716]